MNXR169179: reaction in the MetaNetX namespace

Reaction: oxidized [electron-transfer flavoprotein] + 2-methylhexanoyl-CoA = reduced [electron-transfer flavoprotein] + 2-methylhexenoyl-CoA
Not balanced or not checked.
Compounds:
- oxidized [electron-transfer flavoprotein] (MNXM1090203; rheaG:10685)
- 2-methylhexanoyl-CoA (MNXM734657; chebi:90156), C28H44N7O17P3S, charge -4, SMILES CCCCC(C)C(=O)SCCNC(=O)CCNC(=O)[C@H](O)C(C)(C)COP(=O)([O-])OP(=O)([O-])OC[C@H]1O[C@@H](N2C=NC3=C2N=CN=C3N)[C@H](O)[C@@H]1OP(=O)([O-])[O-]
- reduced [electron-transfer flavoprotein] (MNXM1090204; rheaG:10686)
- 2-methylhexenoyl-CoA (MNXM730629; chebi:90157), C28H42N7O17P3S, charge -4, SMILES CCCC=C(C)C(=O)SCCNC(=O)CCNC(=O)[C@H](O)C(C)(C)COP(=O)([O-])OP(=O)([O-])OC[C@H]1O[C@@H](N2C=NC3=C2N=CN=C3N)[C@H](O)[C@@H]1OP(=O)([O-])[O-]

The same reaction in each source database:
- Rhea 48272: 2-methylhexanoyl-CoA + oxidized [electron-transfer flavoprotein] + H(+) = 2-methylhexenoyl-CoA + reduced [electron-transfer flavoprotein]
